Pathway figure: Hypothetical pathway for LPS and EmaA biosynthesis in A
Paper: Glycosylation of the Collagen Adhesin EmaA of Aggregatibacter actinomycetemcomitans Is Dependent upon the Lipopolysaccharide Biosynthetic Pathway . Gaoyan Tang, et al. J Bacteriol. 2010 Mar;192(5):1395-1404. PMC2820841, F7

Caption: Hypothetical pathway for LPS and EmaA biosynthesis in A. actinomycetemcomitans. The proposed LPS biosynthetic pathway is based on enzymatic reactions that are known or proposed, based on protein homology, for other Gram-negative bacteria. We propose that EmaA monomers are translocated across the inner membrane (IM) using the Sec translocon mediated by the signal sequence (data not shown). Once in the periplasmic space, the O-PS sugars are transferred to the individual EmaA monomers by the O-antigen ligase (WaaL) before translocation through the outer membrane (OM) and presentation on the bacterial surface.
